Automatic matches of the figure's words to Homo sapiens gene names (unchecked): EBI3, IL12RB2, IL12RB1, IL23R, STAT4, STAT3, STAT1, IDE

Caption: Receptor composition of IL-12 family members and related cytokines. (A) The IL-12 family members are heterodimeric in composition and signal via heterodimeric receptors. IL-27, composed of p28 and EBI3, shares common subunits with IL-35 (p35 and EBI3) and IL-39 (p19 and EBI3). The p28 subunit has also been shown to have biological activity in the absence of EBI3, known as IL-30. In addition to subunit sharing with IL-27 and IL-39, IL-35 shares the p35 subunit with IL-12. p28 is also known to form complexes with CLF and sIL-6Rα. Signaling of all IL-12 family members, IL-30, and other known p28 complexes, predominantly activate the JAK/STAT pathway. Each cytokine preferentially activates specific STATs to achieve its functional role, although other phosphorylated STATs have been observed. (B) Amino acid sequence overlays for human p28 (accession number: NP_663634.2) with p35 (accession number: NP_000873.2) and EBI3 (accession number: NP_005746.2) with p40 (accession number: NP_002178.2) were aligned using the T-COFFEE-espresso program (). Shared amino acids are indicated by dark blue shading and homology between p28 and p35 was calculated to be 64% (44 of 169) and between EBI3 and p40 was calculated to be 33% (59 of 177).
Paper: IL-27, IL-30, and IL-35: A Cytokine Triumvirate in Cancer. Olena Kourko, et al. Front Oncol. 2019;9:969. PMC6797860, Figure 1
Pathway figure: Receptor composition of IL-12 family members and related cytokines
